Drug: Edifolone acetate (USAN)
KEGG drug D03950

## Properties
- Formula: C24H37NO4. C2H4O2
- Exact mass: 463.2934
- Mol weight: 463.61

## Efficacy
- Antiarrhythmic, Cardiac depressant

## Cross-references
- CAS: 90733-42-9
- PubChem: 47205937
- LigandBox: D03950
